EC 2.7.11.15: beta-adrenergic-receptor kinase (BRENDA) (part 1 of 7)

Kemp, B.E.; Parker, M.W.; Hu, S.; Tiganis, T.; House, C. Substrate and pseudosubstrate interactions with protein kinases: determinants of specificity (1994), Trends Biochem. Sci., 19, 440-444.
Organisms: Mammalia
Natural substrates and products: ATP + a protein -> ADP + a phosphoprotein
Substrates and products: ATP + a protein -> ADP + a phosphoprotein (the phosphorylase kinase phosphorylates proteins and proteolytic fragments thereof, phosphorylation of multiple residues in the substrate sequence); substrate specificity, the enzyme depends on basic residues for substrate recognition, the residues at the substrate phosphorylation site greatly influence the enzyme activity, autoregulation by a pseudosubstrate mechanism, overview
Cofactors: ATP
Metals and ions: Mg2+
Activators (+): autoregulation by a pseudosubstrate mechanism, overview
Inhibitors (-): autoregulation by a pseudosubstrate mechanism, overview
Post-translational modification: phosphoprotein (autophosphorylation, the site often depends more on structure than on primary sequence)

Benovic, J.L. Purification and characterization of beta-adrenergic receptor kinase (1991), Methods Enzymol., 200, 351-362.
Organisms: Bos taurus
Natural substrates and products: ATP + beta-adrenergic receptor -> ADP + phospho-beta-adrenergic receptor (agonist-occupied form of the receptor); ATP + beta-adrenergic receptor -> ADP + phospho-beta-adrenergic receptor (involved in homologous desensitization of beta-adrenergic receptor); beta-ARK is probably a general adenylate cyclase-coupled receptor kinase; phosphorylates and regulates receptors coupled to either stimulation or inhibition of adenylate cyclase
Substrates and products: ATP + alpha2-adrenergic receptor -> ADP + phospho-alpha2-adrenergic receptor (from human platelets); ATP + beta-adrenergic receptor -> ADP + phospho-beta-adrenergic receptor (phosphorylation sites are located mainly at the C-terminal tail of the receptor); ATP + beta-adrenergic receptor -> ADP + phospho-beta-adrenergic receptor (beta2-adrenergic receptor); ATP + beta-adrenergic receptor -> ADP + phospho-beta-adrenergic receptor (specifically phosphorylates the agonist-occupied form of the receptor); ATP + beta-adrenergic receptor -> ADP + phospho-beta-adrenergic receptor (beta-AR from hamster lung); ATP + muscarinic cholinergic receptor -> ADP + phospho-muscarinic cholinergic receptor (from chick heart); ATP + rhodopsin -> ADP + phosphorhodopsin (light-dependent, actual substrate: light-bleached rhodopsin); ATP + rhodopsin -> ADP + phosphorhodopsin (in form of bovine rod outer segments); domain structure
Cofactors: ATP
Metals and ions: Mg2+ (requirement)
Activators (+): isoproterenol (requirement, beta-agonist, beta-adrenergic receptor as substrate); partial agonists promote reduced receptor phosphorylation; not activated by polycations
Inhibitors (-): 2,3-diphosphoglycerate (weak); Chloropromazine (IC50: 0.043 mM); D-sphingosine (IC50: 0.027 mM); Dextran sulfate (strong, IC50: 0.00015 mM with rhodopsin as substrate); Digitonin (IC50: 0.05 mM); heparin (most potent inhibitor to date); Inositol hexaphosphate (weak, IC50: 3.6 mM with rhodopsin as substrate); Inositol hexasulfate (good inhibitor; IC50: 0.0135 mM with rhodopsin as substrate); NaCl (0.1 M, 90% inhibition); Polyaspartic acid (good inhibitor; IC50: 0.0013 mM with rhodopsin as substrate); Polyglutamic acid (good inhibitor); polylysine (IC50: 0.069 mM with rhodopsin as substrate); Protein kinase C inhibitor H7 (IC50: 0.25 mM; weak); pyridoxal 5'-phosphate (weak, IC50: 0.9 mM with rhodopsin as substrate); Sangivamycin (IC50: 0.067 mM); spermine (IC50: 1.6 mM; weak, less potent than polylysine); tamoxifen (IC50: 0.04 mM); Trifluoperazine (IC50: 0.035 mM); Triton X-100 (IC50: 0.054 mM); Tween 20 (IC50: 0.027 mM)
IC50: 0.00015 mM for Dextran sulfate (strong, IC50: 0.00015 mM with rhodopsin as substrate); 0.0013 mM for Polyaspartic acid (IC50: 0.0013 mM with rhodopsin as substrate); 0.0135 mM for Inositol hexasulfate (IC50: 0.0135 mM with rhodopsin as substrate); 0.027 mM for Tween 20 (IC50: 0.027 mM); 0.027 mM for D-sphingosine (IC50: 0.027 mM); 0.035 mM for Trifluoperazine (IC50: 0.035 mM); 0.04 mM for tamoxifen (IC50: 0.04 mM); 0.043 mM for Chloropromazine (IC50: 0.043 mM); 0.05 mM for Digitonin (IC50: 0.05 mM); 0.054 mM for Triton X-100 (IC50: 0.054 mM); 0.067 mM for Sangivamycin (IC50: 0.067 mM); 0.069 mM for polylysine (IC50: 0.069 mM with rhodopsin as substrate); 0.25 mM for Protein kinase C inhibitor H7 (IC50: 0.25 mM); 0.9 mM for pyridoxal 5'-phosphate (weak, IC50: 0.9 mM with rhodopsin as substrate); 1.6 mM for spermine (IC50: 1.6 mM); 3.6 mM for Inositol hexaphosphate (weak, IC50: 3.6 mM with rhodopsin as substrate)
Source tissue: brain (cerebral cortex); cerebral cortex; ubiquitous enzyme
pH optimum: 7.5 (assay at)
Temperature optimum: 30 °C (assay at)
Stability: Triton X-100 stabilizes
Storage: 4°C, in presence of Triton X-100, 1 year, stable
Organic solvents: Triton X-100 (stabilizes)
Purification: about 20000fold, from brain

Benovic, J.L.; DeBlasi, A.; Stone, W.C.; Caron, M.G.; Lefkowitz, R.J. Beta-adrenergic receptor kinase: primary structure delineates a multigene family (1989), Science, 246, 235-240.
Organisms: Bos taurus
Protein: GRK2 (P21146)
Natural substrates and products: ATP + beta-adrenergic receptor -> ADP + phospho-beta-adrenergic receptor (agonist-occupied form of the receptor); ATP + beta-adrenergic receptor -> ADP + phospho-beta-adrenergic receptor (involved in homologous desensitization of beta-adrenergic receptor); enzyme is important in mediating rapid agonist-specific desensitization
Substrates and products: ATP + beta-adrenergic receptor -> ADP + phospho-beta-adrenergic receptor (beta2-adrenergic receptor); ATP + beta-adrenergic receptor -> ADP + phospho-beta-adrenergic receptor (specifically phosphorylates the agonist-occupied form of the receptor); ATP + beta-adrenergic receptor -> ADP + phospho-beta-adrenergic receptor (beta-AR from hamster lung); ATP + beta-adrenergic receptor -> ADP + phospho-beta-adrenergic receptor (beta-AR is a much better substrate than rhodopsin); ATP + rhodopsin -> ADP + phosphorhodopsin (beta-AR is a much better substrate than rhodopsin); ATP + rhodopsin -> ADP + phosphorhodopsin (light-dependent, actual substrate: light-bleached rhodopsin); ATP + rhodopsin -> ADP + phosphorhodopsin (in form of bovine rod outer segments); domain structure
Cofactors: ATP
Metals and ions: Mg2+ (requirement)
Activators (+): isoproterenol (requirement, beta-agonist, beta-adrenergic receptor as substrate)
Source tissue: brain; brain (cerebral cortex); brain (highest beta-ARK mRNA concentrations in brain and spleen, brain: highest levels in cerebral cortex and cerebellum, with significant lower levels in basal ganglia, brain stem, pituitary and hypothalamus); cerebellum (brain: highest beta-ARK mRNA concentrations in cerebral cortex and cerebellum); cerebral cortex (brain: highest beta-ARK mRNA concentrations in cerebral cortex and cerebellum); heart (about 40% of beta-ARK mRNA concentration in brain); kidney (about 20% of beta-ARK mRNA concentration in brain); lung (about 40% of beta-ARK mRNA concentration in brain); tissue distribution; not in liver, muscle and adrenal gland; ovary (about 20% of beta-ARK mRNA concentration in brain); spleen (highest beta-ARK mRNA concentrations in brain and spleen)
Subunits: x * 80000, SDS-PAGE; x * 79700, calculated from the amino acid sequence
Molecular weight: 79700 Da (x * 79700, calculated from the amino acid sequence); 80000 Da (x * 80000, SDS-PAGE)
pH optimum: 7.5 (assay at)
Temperature optimum: 30 °C (assay at)
Cloning: cDNA encoding beta-ARK is cloned from brain, sequenced and expressed in COS-7 cells, cDNA encodes a 689 amino acids protein; expression in COS-7 cells
Purification: about 20000fold, from brain
Names used: beta-adrenergic receptor kinase

Benovic, J.L.; Stone, W.C.; Huebner, K.; Croce, C.; Caron, M.G.; Lefkowitz, R.J. cDNA cloning and chromosomal localization of the human beta-adrenergic receptor kinase (1991), FEBS Lett., 283, 122-126.
Organisms: Homo sapiens
Protein: GRK2 (P25098)
Natural substrates and products: ATP + protein -> ADP + phosphoprotein (the enzyme mediates agonist-dependent phosphorylation of the beta 2-adrenergic and related G protein-coupled receptors)
Source tissue: retina
Cloning: beta ARK locus segregated with the long arm of chromosome 11, centromeric to 11q13
Names used: beta-adrenergic receptor kinase 1

Chuang, T.T.; Sallese, M.; Ambrosini, G.; Parruti, G.; De Blasi, A. High expression of beta-adrenergic receptor kinase in human peripheral blood leukocytes. Isoproterenol and platelet activating factor can induce kinase translocation (1992), J. Biol. Chem., 267, 6886-6892.
Organisms: Bos taurus, Homo sapiens
Protein: enzyme exists in 2 subtypes: beta-ARK 1 and beta-ARK 2 [Bos taurus]; GRK2 (P25098) (major isoform beta-ARK 1; enzyme exists in 2 subtypes: beta-ARK1 and 2) [Homo sapiens]
Natural substrates and products: ATP + beta-adrenergic receptor -> ADP + phospho-beta-adrenergic receptor (presumably modulates some receptor-mediated immune functions) [Homo sapiens]; ATP + beta-adrenergic receptor -> ADP + phospho-beta-adrenergic receptor (agonist-occupied form of the receptor) [Homo sapiens, Bos taurus]; ATP + beta-adrenergic receptor -> ADP + phospho-beta-adrenergic receptor (involved in homologous desensitization of beta-adrenergic receptor) [Homo sapiens, Bos taurus]; role for beta ARK in modulating some receptor-mediated immune functions [Homo sapiens]
Substrates and products: ATP + beta-adrenergic receptor -> ADP + phospho-beta-adrenergic receptor (specifically phosphorylates the agonist-occupied form of the receptor) [Homo sapiens, Bos taurus]; ATP + platelet-activating factor receptor -> ADP + phospho-platelet-activating factor receptor (PAF receptor acts as substrate) [Homo sapiens]; ATP + rhodopsin -> ADP + phosphorhodopsin (light-dependent, actual substrate: light-bleached rhodopsin) [Homo sapiens, Bos taurus]; ATP + rhodopsin -> ADP + phosphorhodopsin (in form of bovine rod outer segments) [Homo sapiens, Bos taurus]
Cofactors: ATP [Homo sapiens, Bos taurus]
Metals and ions: Mg2+ (requirement) [Homo sapiens, Bos taurus]
Activators (+): isoproterenol (requirement, beta-agonist, beta-adrenergic receptor as substrate) [Homo sapiens, Bos taurus]; platelet activating factor (requirement, agonist, beta-adrenergic receptor as substrate) [Homo sapiens]
Inhibitors (-): heparin [Bos taurus]; heparin (rhodopsin phosphorylation, in a dose-dependent manner) [Homo sapiens]; not inhibited by protein kinase A inhibitor PKI; not inhibited by staurosporine [Homo sapiens]; Protein kinase C inhibitor H7 (weak) [Bos taurus, Homo sapiens]
Localisation: cytosol [Bos taurus]; cytosol (cytosolic enzyme, isoproterenol and platelet-activating factor induce translocation of beta-ARK from cytosol to membrane) [Homo sapiens]; membrane [Bos taurus]; membrane (isoproterenol and platelet-activating factor induce translocation of beta-ARK from cytosol to membrane) [Homo sapiens]
Source tissue: heart (moderate expression of beta-ARK 1) [Homo sapiens]; HL-60 cell (high expression of beta-ARK 1) [Homo sapiens]; IMR-32 cell (beta-ARK 1) [Homo sapiens]; JURKAT cell (high expression of beta-ARK 1) [Homo sapiens]; leukemia cell (myeloid and lymphoid leukemia cell lines, high expression of beta-ARK 1) [Homo sapiens]; leukocyte [Bos taurus]; leukocyte (peripheral blood leukocytes) [Homo sapiens]; leukocyte (mononuclear, peripheral blood leukocytes, high expression) [Homo sapiens]; leukocyte (beta-ARK 1) [Homo sapiens]; MOLT-4 cell (high expression of beta-ARK 1) [Homo sapiens]; tissue distribution of beta-ARK 1 [Homo sapiens]; U-937 cell (high expression of beta-ARK 1) [Homo sapiens]
pH optimum: 7.4 (assay at) [Homo sapiens, Bos taurus]
Temperature optimum: 30 °C (assay at) [Homo sapiens, Bos taurus]
Cloning: cDNA encoding beta-ARK 1 is cloned and sequenced, very similar sequences of bovine and human kinases [Homo sapiens]; cloning and sequencing [Homo sapiens]; very similar cDNA sequences of bovine and human kinases [Bos taurus]
Names used: ark [Homo sapiens]; beta-adrenergic receptor kinase 1 [Homo sapiens]

Fushman, D.; Najmabadi-Haske, T.; Cahill, S.; Zheng, J.; LeVine, H.; Cowburn, D. The solution structure and dynamics of the pleckstrin homology domain of G protein-coupled receptor kinase 2 (beta-adrenergic receptor kinase 1). A binding partner of Gbetagamma subunits (1998), J. Biol. Chem., 273, 2835-2843.
Organisms: Homo sapiens
Protein: GRK2 (P25098)
Names used: beta-adrenergic receptor kinase 1

Penn, R.B.; Benovic, J.L. Structure of the human gene encoding the beta-adrenergic receptor kinase (1994), J. Biol. Chem., 269, 14924-14930.
Organisms: Homo sapiens
Protein: GRK2 (P25098)
Natural substrates and products: ATP + protein -> ADP + phosphoprotein (specifically phosphorylates the agonist-occupied forms of the beta 2-adrenergic receptor and related G protein-coupled receptors)
Names used: beta-adrenergic receptor kinase 1

Arriza, J.L.; Dawson, T.M.; Simerly, R.B.; Martin, L.J.; Caron, M.G.; Snyder, S.H.; Lefkowitz, R.J. The G-protein-coupled receptor kinases beta ARK1 and beta ARK2 are widely distributed at synapses in rat brain (1992), J. Neurosci., 12, 4045-4055.
Organisms: Rattus norvegicus
Protein: Grk2 (P26817), Grk3 (P26819) (Grk2 (P26817): beta-ARK 1, 2 isoenzymes beta-ARK 1 and 2, adult Sprague-Dawley rats; Grk3 (P26819): beta-ARK 2, 2 isoenzymes beta-ARK 1 and 2, adult Sprague-Dawley rats)
Natural substrates and products: ATP + beta-adrenergic receptor -> ADP + phospho-beta-adrenergic receptor (general role in the desensitization of synaptic receptors); ATP + beta-adrenergic receptor -> ADP + phospho-beta-adrenergic receptor (involved in homologous desensitization of beta-adrenergic receptor); general role in the desensitization of synaptic receptors; general function in desensitizing of many G protein-coupled receptor systems
Substrates and products: ATP + beta-adrenergic receptor -> ADP + phospho-beta-adrenergic receptor (beta2-adrenergic receptor); ATP + beta-adrenergic receptor -> ADP + phospho-beta-adrenergic receptor (specifically phosphorylates the agonist-occupied form of the receptor); ATP + beta-adrenergic receptor -> ADP + phospho-beta-adrenergic receptor (beta-ARK 1 is more active than beta-ARK 2); ATP + beta-adrenergic receptor -> ADP + phospho-beta-adrenergic receptor (beta-AR from hamster lung)
Cofactors: ATP
Localisation: cytosol; subcellular distribution of beta-ARK 1 and 2
Source tissue: brain (synapses); brain (regional and cellular distribution of beta-ARK 1 and 2 in brain); neuron (beta-ARK 1 and 2 are expressed primarily in neurons distributed throughout the CNS)
Subunits: x * 79800, predicted from the amino acid sequence; x * 79900, predicted from the amino acid sequence
Molecular weight: 77000 Da (beta-ARK 2, Western blot analysis); 79800 Da (x * 79800, predicted from the amino acid sequence); 79900 Da (x * 79900, predicted from the amino acid sequence); 82000 Da (beta-ARK 1, Western blot analysis)
pH optimum: 7.5 (assay at)
Temperature optimum: 30 °C (assay at)
Cloning: cDNAs encoding beta-ARK 1, 689 amino acids, and beta-ARK 2, 688 amino acids, are cloned, expressed in COS-7 cells and sequenced
Names used: beta-adrenergic receptor kinase 1; beta-adrenergic receptor kinase 2

Owada, Y.; Watanabe, M.; Kondo, H. Localization of mRNA for beta-adrenergic receptor kinase in the brain of adult rats (1992), Neurosci. Lett., 144, 9-13.
Organisms: Rattus norvegicus
Protein: Grk2 (P26817)
Source tissue: brain (beta-ARK mRNA is expressed intensely in the cerebellar granule cell layer and moderately in the hippocampal pyramidal cells and dentate granule cells. The neocortex and piriform cortex express it moderately to weakly, whereas the thalamus and hypothalamus express it weakly to faintly. No significant expression of the mRNA is detected in the caudate-putamen. Weak expression of beta-ARK mRNA in several nuclei of the brainstem and in the spinal gray matter)
Names used: beta-adrenergic receptor kinase 1

Benovic, J.L.; Onorato, J.J.; Arriza, J.L.; Stone, W.C.; Lohse, M.; Jenkins, N.A.; Gilbert, D.J.; Copeland, N.G.; Caron, M.G.; Lefkowitz, R.J. Cloning, expression, and chromosomal localization of beta-adrenergic receptor kinase 2. A new member of the receptor kinase family (1991), J. Biol. Chem., 266, 14939-14946.
Organisms: Bos taurus
Protein: GRK3 (P26818)
Natural substrates and products: ATP + protein -> ADP + phosphoprotein (specifically phosphorylates the agonist-occupied form of the beta-adrenergic and related G protein-coupled receptors)
Purification: expression in COS 7 cells
Names used: beta-adrenergic receptor kinase 2

Dunham, I.; Shimizu, N.; Roe, B.A.; Chissoe, S.; Hunt, A.R.; Collins, J.E.; Bruskiewich, R.; Beare, D.M.; Clamp, M.; Smink, L.J.; Ainscough, R.; Almeida, J.P.; Babbage, A.; Bagguley, C.; Bailey, J.; Barlow, K.; Bates, K.N.; Beasley, O.; Bird, C.P.; Blakey, S.; Bridgeman, A.M.; Buck, D.; Burgess, J.; Burrill, W.D.; O'Brien, K.P.; et al. The DNA sequence of human chromosome 22 (1999), Nature, 402, 489-495.
Organisms: Homo sapiens
Protein: GRK3 (P35626)
Names used: beta-adrenergic receptor kinase 2

Parruti, G.; Ambrosini, G.; Sallese, M.; De Blasi, A. Molecular cloning, functional expression and mRNA analysis of human beta-adrenergic receptor kinase 2 (1993), Biochem. Biophys. Res. Commun., 190, 475-481.
Organisms: Bos taurus, Homo sapiens
Protein: enzyme exists in 2 subtypes: beta-ARK 1 and beta-ARK 2 [Bos taurus]; GRK3 (P35626) (GRK3 (P35626): beta-ARK 2, enzyme exists in 2 subtypes: beta-ARK1 and 2) [Homo sapiens]
Natural substrates and products: ATP + beta-adrenergic receptor -> ADP + phospho-beta-adrenergic receptor (agonist-occupied form of the receptor) [Bos taurus, Homo sapiens]; ATP + beta-adrenergic receptor -> ADP + phospho-beta-adrenergic receptor (functional role of the beta-ARK/beta-arrestin mechanism of receptor desensitization in immune cells) [Homo sapiens]
Substrates and products: ATP + beta-adrenergic receptor -> ADP + phospho-beta-adrenergic receptor (specifically phosphorylates the agonist-occupied form of the receptor) [Bos taurus, Homo sapiens]; ATP + rhodopsin -> ADP + phosphorhodopsin (in form of bovine rod outer segments) [Bos taurus, Homo sapiens]; ATP + rhodopsin -> ADP + phosphorhodopsin (recombinant beta-ARK 2: 40% of efficiency of beta-ARK 1 in phosphorylating rhodopsin) [Homo sapiens]
Cofactors: ATP [Bos taurus, Homo sapiens]
Metals and ions: Mg2+ (requirement) [Bos taurus]
Inhibitors (-): heparin [Bos taurus, Homo sapiens]
Source tissue: brain [Bos taurus]; cerebellum [Bos taurus]; heart (moderate expression of beta-ARK 2) [Homo sapiens]; IMR-32 cell (beta-ARK 2) [Homo sapiens]; leukocyte (peripheral blood leukocytes) [Homo sapiens]; leukocyte (mononuclear, peripheral blood leukocytes, high expression) [Homo sapiens]; leukocyte (beta-ARK 2) [Bos taurus, Homo sapiens]; lung (moderate expression of beta-ARK 2) [Homo sapiens]; tissue distribution of beta-ARK 2 [Bos taurus, Homo sapiens]
Molecular weight: amino acid sequences of human and bovine beta-ARK 1 and 2 [Bos taurus, Homo sapiens]
Cloning: cDNA encoding beta-ARK 2 is cloned, expressed in COS-7 cells and sequenced [Homo sapiens]; expression in COS7 cells [Homo sapiens]; very similar cDNA sequences of bovine and human kinases [Bos taurus]; very similar sequences of bovine and human kinases [Homo sapiens]
Names used: beta-adrenergic receptor kinase 2 [Homo sapiens]

Urasawa, K.; Yoshida, I.; Takagi, C.; Onozuka, H.; Mikami, T.; Kawaguchi, H.; Kitabatake, A. Enhanced expression of beta-adrenergic receptor kinase 1 in the hearts of cardiomyopathic Syrian hamsters, BIO53.58 (1996), Biochem. Biophys. Res. Commun., 219, 26-30.
Organisms: Mesocricetus auratus, Rattus norvegicus
Protein: GRK2 (Q64682) (Syrian hamster, healthy F1b and cardiomyopathic BIO53.58, 7, 15 and 20 weeks old, beta-ARK 1) [Mesocricetus auratus]; beta-ARK 1 [Rattus norvegicus]
Natural substrates and products: ATP + beta-adrenergic receptor -> ADP + phospho-beta-adrenergic receptor [Rattus norvegicus]; ATP + beta-adrenergic receptor -> ADP + phospho-beta-adrenergic receptor (beta-ARK 1 might be involved in uncoupling and down-regulation of beta-AR, presumably both beta1- and beta2-AR, in failing hearts via receptor phosphorylation) [Mesocricetus auratus]
Substrates and products: ATP + beta-adrenergic receptor -> ADP + phospho-beta-adrenergic receptor (specifically phosphorylates the agonist-occupied form of the receptor) [Rattus norvegicus, Mesocricetus auratus]
Cofactors: ATP [Rattus norvegicus, Mesocricetus auratus]
Source tissue: heart [Rattus norvegicus]; heart (enhanced expression of beta-adrenergic receptor kinase 1 in the hearts of cardiomyopathic Syrian hamsters, BIO53.58) [Mesocricetus auratus]; heart (significantly increased expression of beta-ARK 1 in the hearts of BIO53.58 hamsters compared to control hamsters F1b) [Mesocricetus auratus]
Cloning: cDNA encoding beta-ARK 1 is cloned from heart and sequenced, 689 amino acids protein, 95% homology to rat and 90% homology to human beta-ARK 1 [Mesocricetus auratus]; nucleotide sequence of beta-ARK 1, 95% homology to Syrian hamster beta-ARK 1 [Rattus norvegicus]
Names used: beta-adrenergic receptor kinase 1 [Mesocricetus auratus]

Cassill, J.A.; Whitney, M.; Joazeiro, C.A.; Becker, A.; Zuker, C.S. Isolation of Drosophila genes encoding G protein-coupled receptor kinases (1991), Proc. Natl. Acad. Sci. USA, 88, 11067-11070.
Organisms: Drosophila melanogaster
Protein: Gprk2 (P32866)
Names used: G protein-coupled receptor kinase 2

Schneider, L.E.; Spradling, A.C. The Drosophila G-protein-coupled receptor kinase homologue Gprk2 is required for egg morphogenesis (1997), Development, 124, 2591-2602.
Organisms: Drosophila melanogaster
Protein: Gprk2 (P32866)
Natural substrates and products: Gprk2 is required for egg morphogenesis
Variants: mutant, gprk2(6936) disrupts expression of a putative member of the GRK family, the G protein-coupled receptor kinase 2 gene Gprk2. This mutation affects Gprk2 gene expression in the ovaries and renders mutant females sterile. The mutant eggs contain defects in several anterior eggshell structures that are produced by specific subsets of migratory follicle cells. In addition, rare eggs that become fertilized display severe defects in embryogenesis
Names used: G protein-coupled receptor kinase 2; Gprk2

Benovic, J.L.; Mayor, F.; Somers, R.L.; Caron, M.G.; Lefkowitz, R.J. Light-dependent phosphorylation of rhodopsin by beta-adrenergic receptor kinase (1986), Nature, 321, 869-872.
Organisms: Bos taurus
Natural substrates and products: ATP + beta-adrenergic receptor -> ADP + phospho-beta-adrenergic receptor (agonist-occupied form of the receptor)
Substrates and products: ATP + beta-adrenergic receptor -> ADP + phospho-beta-adrenergic receptor (specifically phosphorylates the agonist-occupied form of the receptor); ATP + beta-adrenergic receptor -> ADP + phospho-beta-adrenergic receptor (beta-AR from hamster lung); ATP + beta-adrenergic receptor -> ADP + phospho-beta-adrenergic receptor (beta-AR is a much better substrate than rhodopsin); ATP + rhodopsin -> ADP + phosphorhodopsin (beta-AR is a much better substrate than rhodopsin); ATP + rhodopsin -> ADP + phosphorhodopsin (light-dependent, actual substrate: light-bleached rhodopsin); ATP + rhodopsin -> ADP + phosphorhodopsin (in form of bovine rod outer segments); rhodopsin kinase, EC 2.7.11.14, is also capable of beta-adrenergic receptor phosphorylation
Cofactors: ATP
Metals and ions: Mg2+ (requirement)
Activators (+): isoproterenol (requirement, beta-agonist, beta-adrenergic receptor as substrate)
Localisation: cytosol
Source tissue: brain (cerebral cortex); cerebral cortex
pH optimum: 7.5 (assay at)
Temperature optimum: 30 °C (assay at)
Purification: partial

Onorato, J.J.; Palczewski, K.; Regan, J.W.; Caron, M.G.; Lefkowitz, R.J.; Benovic, J.L. Role of acidic amino acids in peptide substrates of the beta-adrenergic receptor kinase and rhodopsin kinase (1991), Biochemistry, 30, 5118-5125.
Organisms: Bos taurus
Reaction and mechanism: ATP + [beta-adrenergic receptor] = ADP + phospho-[beta-adrenergic receptor] (mechanism)
Natural substrates and products: ATP + beta-adrenergic receptor -> ADP + phospho-beta-adrenergic receptor (agonist-occupied form of the receptor); ATP + beta-adrenergic receptor -> ADP + phospho-beta-adrenergic receptor (involved in homologous desensitization of beta-adrenergic receptor)
Substrates and products: ATP + alpha2-adrenergic receptor -> ADP + phospho-alpha2-adrenergic receptor (from human platelets); ATP + beta-adrenergic receptor -> ADP + phospho-beta-adrenergic receptor (phosphorylation sites); ATP + beta-adrenergic receptor -> ADP + phospho-beta-adrenergic receptor (beta2-adrenergic receptor); ATP + beta-adrenergic receptor -> ADP + phospho-beta-adrenergic receptor (specifically phosphorylates the agonist-occupied form of the receptor); ATP + beta-adrenergic receptor -> ADP + phospho-beta-adrenergic receptor (incorporation of 6-8 mol phosphate/mol receptor); ATP + LEESSSSDHAERPPG -> ?; ATP + muscarinic cholinergic receptor -> ADP + phospho-muscarinic cholinergic receptor (from chick heart); ATP + peptide -> ADP + phosphopeptide (e.g. Leu-Glu-Glu-Ser-Ser-Ser-Ser-Asp-His-Ala-Glu-Arg-Pro-Pro-Gly or Arg-Arg-Arg-Glu-Glu-Glu-Glu-Glu-Ser-Ala-Ala-Ala, role of acidic amino acids in peptide substrates, preference for negatively charged amino acids localized to the N-terminal side of a Ser- or Thr-residue, Ser-containing peptides are 4fold better than Thr-containing); ATP + peptide -> ADP + phosphopeptide (synthetic); ATP + rhodopsin -> ADP + phosphorhodopsin (metarhodopsin II, poor substrate); ATP + RRREEEEESAAA -> ?; phosphorylates G protein coupled receptors in an agonist-dependent manner
Cofactors: ATP
Metals and ions: Mg2+ (requirement)
Activators (+): isoproterenol (requirement, beta-agonist, beta-adrenergic receptor as substrate)
Inhibitors (-): heparin; peptide (synthetic peptides from a variety of intracellular regions of beta2-AR specifically inhibit phosphorylation of the intact receptor, but not of peptide substrates)
KM: 0.9-1.3 mM for peptide (acid-rich synthetic peptides); 1.5-4.8 mM for peptide (synthetic peptides containing a single Glu-residue)
Source tissue: brain (cerebral cortex); cerebral cortex
pH optimum: 7.4 (assay at)
Temperature optimum: 30 °C (assay at)
Stability: Triton X-100 stabilizes
Organic solvents: Triton X-100 (stabilizes); Triton X-100 (0.02%)

Benovic, J.L.; Strasser, R.H.; Caron, M.G.; Lefkowitz, R.J. beta-Adrenergic receptor kinase: Identification of a novel protein kinase that phosphorylates the agonist-occupied form of the receptor (1986), Proc. Natl. Acad. Sci. USA, 83, 2797-2801.
Organisms: Mesocricetus auratus, Mus musculus
Protein: hamster [Mesocricetus auratus]
Natural substrates and products: ATP + beta-adrenergic receptor -> ADP + phospho-beta-adrenergic receptor (agonist-occupied form of the receptor) [Mus musculus, Mesocricetus auratus]; ATP + beta-adrenergic receptor -> ADP + phospho-beta-adrenergic receptor (involved in homologous desensitization of beta-adrenergic receptor) [Mus musculus, Mesocricetus auratus]
Substrates and products: ATP + beta-adrenergic receptor -> ADP + phospho-beta-adrenergic receptor (specifically phosphorylates the agonist-occupied form of the receptor) [Mus musculus, Mesocricetus auratus]; ATP + beta-adrenergic receptor -> ADP + phospho-beta-adrenergic receptor (phosphate is incorporated solely into Ser-residues) [Mus musculus]; ATP + beta-adrenergic receptor -> ADP + phospho-beta-adrenergic receptor (beta-AR from hamster lung) [Mus musculus]; not: casein, histones [Mus musculus]
Cofactors: ATP [Mus musculus, Mesocricetus auratus]
Metals and ions: Mg2+ (requirement) [Mus musculus, Mesocricetus auratus]
Activators (+): isoproterenol (requirement, beta-agonist, beta-adrenergic receptor as substrate) [Mus musculus, Mesocricetus auratus]; not activated by cAMP, cGMP, Ca2+/calmodulin, Ca2+/phospholipid, phorbol esters [Mus musculus]
Inhibitors (-): Alprenolol (beta-adrenergic antagonist, blocks phosphorylation) [Mus musculus]; not inhibited by cAMP, cGMP, cAMP-dependent protein kinase inhibitor, Ca2+/calmodulin, Ca2+/phospholipid, phorbol esters [Mus musculus]
Localisation: soluble (predominantly) [Mus musculus]
Source tissue: brain [Mus musculus]; heart [Mus musculus, Mesocricetus auratus]; lung [Mus musculus]; S49 cell (kin- mutant cell line of S49 lymphoma cells) [Mus musculus]; smooth muscle [Mesocricetus auratus]
pH optimum: 7.4 (assay at) [Mus musculus]
Temperature optimum: 30 °C (assay at) [Mus musculus, Mesocricetus auratus]
Purification: partial, 50-100fold, from kin- mutants of S49 lymphoma cells [Mus musculus]

Benovic, J.L.; Regan, J.W.; Matsui, H.; Mayor, F.; Cotecchia, S.; Leeb-Lundberg, L.M.F.; Caron, M.G.; Lefkowitz, R.J. Agonist-dependent phosphorylation of the alpha 2-adrenergic receptor by the beta-adrenergic receptor kinase (1987), J. Biol. Chem., 262, 17251-17253.
Organisms: Bos taurus
Natural substrates and products: ATP + beta-adrenergic receptor -> ADP + phospho-beta-adrenergic receptor (desensitization of beta-adrenergic receptor); ATP + beta-adrenergic receptor -> ADP + phospho-beta-adrenergic receptor (agonist-occupied form of the receptor); phosphorylates and regulates receptors coupled to either stimulation or inhibition of adenylate cyclase
Substrates and products: ATP + alpha2-adrenergic receptor -> ADP + phospho-alpha2-adrenergic receptor (dependent on agonist occupancy by (-)-epinephrine, equally effective as beta-adrenergic receptor, incorporation of 7-8 mol phosphate/mol receptor); ATP + alpha2-adrenergic receptor -> ADP + phospho-alpha2-adrenergic receptor (from human platelets); ATP + beta-adrenergic receptor -> ADP + phospho-beta-adrenergic receptor (incorporation of 7-8 mol phosphate/mol receptor); ATP + beta-adrenergic receptor -> ADP + phospho-beta-adrenergic receptor (specifically phosphorylates the agonist-occupied form of the receptor); ATP + beta-adrenergic receptor -> ADP + phospho-beta-adrenergic receptor (at a similar rate as alpha2-adrenergic receptor); ATP + beta-adrenergic receptor -> ADP + phospho-beta-adrenergic receptor (beta-AR from hamster lung); ATP + rhodopsin -> ADP + phosphorhodopsin (beta-AR is a much better substrate than rhodopsin); ATP + rhodopsin -> ADP + phosphorhodopsin (light-dependent, actual substrate: light-bleached rhodopsin); ATP + rhodopsin -> ADP + phosphorhodopsin (incorporation of 0.15 mol phosphate/mol rhodopsin); ATP + rhodopsin -> ADP + phosphorhodopsin (in form of bovine rod outer segments); not: alpha1-adrenergic receptor
Cofactors: ATP
Metals and ions: Mg2+ (requirement)
Activators (+): (-)-Epinephrine (requirement, agonist, alpha2-adrenergic receptor as substrate); isoproterenol (requirement, beta-agonist, beta-adrenergic receptor as substrate); alpha2-AR phosphorylation is not stimulated by isoproterenol
Inhibitors (-): alpha2-adrenergic antagonist (co-incubation completely blocks phosphorylation of alpha2-adrenergic receptor); alprenolol is no inhibitor with alpha2-adrenergic receptor as substrate; Yohimbine (alpha2-adrenergic antagonist, co-incubation completely blocks phosphorylation of alpha2-adrenergic receptor)
Source tissue: brain (cerebral cortex); cerebral cortex
pH optimum: 7.5 (assay at)
Temperature optimum: 30 °C (assay at)